Thermodynamics of the reactions of methylmalonyl-CoA epimerase (EC 5.1.99.1), NIST TECRDB

(R)-methylmalonyl-CoA(aq) = (S)-methylmalonyl-CoA(aq)
  Allen S.H.G.; Kellermeyer R.; Stjernholm R.; Wood H.G.; J. Biol. Chem.; 238 1637 (1963). Method: spectrophotometry. Buffer: Tris (0.05 mol dm-3) + HCl.
  - K' 1, T 303.15 K, pH 7.4, rating B